Kinetic measurements of one enzymatic reaction
Homo sapiens: chymase (EC 3.4.21.39), CMA1 (P23946). Source: Multiple Determinants for theH igh Substrate Specificity of an Angiotensin II-forming Chymase from the Human Heart (PMID 1918036).
  forward direction; tissue heart; rate law Michaelis-Menten; recombinant; pH 8, 37 °C; kcat 53 ± 5 s^-1, Km(Angiotensin I) 3e-05 ± 6e-06 M, concentration(unknown compound) 1.08e-10 to 2.165e-09 M, kcat/Km(Angiotensin I) 1.8e+06 M^-1 s^-1, concentration(Angiotensin I) 1e-05 to 0.0007 M

Reaction: H2O + Angiotensin I <-> Angiotensin II + His-Phe (SABIO-RK)
MetaNetX Reaction: MNXR130910